Regulated operon: sbcD-yirY-yisB
Species: Bacillus subtilis 168
Database: DBTBS 4.1

Genes
Genes Synonyms Direction Genome position Function COG ID
sbcD yixA + 1143577..1144752 COG0420L
yirY
+ 1144054..1147446

 
yisB
+ 1148155..1148457

 

Operon evidence: Genome analysis
Reference:

Promoters

Binding factor Regulation Location Absolute position Binding seq.(cis-element) Experimental evidence
ComK Positive ND ND ND Ogura M, et al. (2002): AR RG DB

Terminator

Terminator sequence Absolute position Position from stop codon Free energy [kcal/mol] Downstream of
TGACTAAAAAGCAGCCCTCTCTTTGCAGAGCGGCTGCTTTTATCCGTTTCCA
          >>>>>>>>>>      <<<<<<<<<<<
1148465..1148491
8..34
-17.6
yisB
